GATA6: pathway-derived functional interactions
Reactome functional interaction network. Organism: Homo sapiens.

- GATA6 is acted on by [expression control] CTBP2, GATA2, SUZ12, TCF12.
- GATA6 is functionally linked, without direction, to [same complex, same reaction, shared input] MIXL1.
- GATA6 is functionally linked, without direction, to [same complex, shared input] CTNNB1, EOMES, FOXA2, GATA4, HEY1, HEY2, ISL1, LDB1, LMCD1, SMAD2, SMAD3, SMAD4, TBXT, TCF7L2, ZFPM1, ZFPM2.
- GATA6 is functionally linked, without direction, to [same reaction] SMYD1.